# Dicyclohexyl phthalate
KEGG compound C14529

[Properties]
  Formula: C20H26O4
  Exact mass: 330.1831
  Mol weight: 330.418

[Classification]
  Endocrine disrupting compounds > Plasticizers and plastics > Phthalates

[Cross-references]
  CAS: 84-61-7
  PubChem: 17395529
  ChEBI: 34693
  NIKKAJI: J47.120H
